MNXR155600: Diacylglycerol kinase(20:5(5Z,8Z,11Z,14Z,17Z)/18:0)

Reaction: 1,2-Diacyl-sn-glycerol(20:5(5Z,8Z,11Z,14Z,17Z)/18:0) + ATP = 1-5,8,11,14,17-eicosapentaenoyl-2-octadecanoyl-sn-glycerol-3-phosphate + ADP
Not balanced or not checked.

The same reaction in each source database:
- BiGG DAGK_EPA_STC_c (Diacylglycerol kinase(20:5(5Z,8Z,11Z,14Z,17Z)/18:0)): ADP C10H12N5O10P2 + H+ + 1-5,8,11,14,17-eicosapentaenoyl-2-octadecanoyl-sn-glycerol-3-phosphate = ATP C10H12N5O13P3 + 1,2-Diacyl-sn-glycerol(20:5(5Z,8Z,11Z,14Z,17Z)/18:0)
